A KEGG ortholog group

[Functional classification]
- KEGG Orthology (KO) > Not Included in Pathway or Brite > Unclassified: metabolism > Enzymes with EC numbers
- Enzymes > 1. Oxidoreductases > 1.1  Acting on the CH-OH group of donors > 1.1.99  With unknown physiological acceptors > 1.1.99.29  pyranose dehydrogenase (acceptor)

This ortholog is pyranose dehydrogenase.
KEGG ortholog K20154
Symbol: PDH
EC: 1.1.99.29

[Cross-references]
- COG: COG2303
- GO: 0033718

[References]
- Volc J et al. Double oxidation of D-xylose to D-glycero -pentos-2,3-diulose (2,3-diketo-D-xylose) by pyranose dehydrogenase from the mushroom Agaricus bisporus. Carbohydr Res 329:219-25 (2000) doi:10.1016/S0008-6215(00)00167-1
